Curated chemical-gene interactions, Comparative Toxicogenomics Database
Organism: organism not stated

Interactions in context:
- the compound inhibits the reaction [CD40LG protein results in increased phosphorylation of AKT1 protein] (PMID 19672323)
- the compound inhibits the reaction [CD40LG protein results in decreased activity of CASP3 protein] (PMID 19672323)
- the compound inhibits the reaction [CD40LG protein results in increased phosphorylation of RELA protein] (PMID 19672323)

Effects on cell and tissue processes:
- the compound inhibits the reaction [CD40LG protein results in decreased apoptotic process], in Monocytes, Cells, Cultured (PMID 19672323)
- the compound results in increased apoptotic process, in Monocytes (PMID 15934904)

Compound: Oxaprozin (MeSH D000077431)
